L-carnitine degradation II in Streptomyces coelicolor A3(2)
Subsystem of Sco-GEM, a genome-scale metabolic model of Streptomyces coelicolor A3(2). It holds 1 reaction and 1 gene.
The model file names no subsystems; reactions are grouped by the subsystem or pathway that their identifiers have in BiGG, VMH, KEGG or MetaCyc, so a group may be only a fragment of its pathway.

- Carnitine + NAD+ ⇌ 3-Dehydrocarnitine + H+ + NADH in the cytoplasm. Carnitine:NAD+ 3-oxidoreductase (EC 1.1.1.108), encoded by SCBAC8D1.10c [SCO6297].